Oliveira2022 - GSM Model of the Xylella fastidiosa’s_iMS508 (BioModels MODEL2205020002): genome-scale metabolic model of Xylella fastidiosa
Genome-scale Metabolic Model for Xylella Fastidiosa subsp. pauca De Donno

The model has 1254 reactions, 1379 metabolites and 508 genes. Metabolites by compartment: cytoplasmic 934, periplasmic 261, extracellular 184.

Subsystems (reactions, genes):
- Transporters pathway: 243, 36
- Drains pathway: 94, 0
- Reactions with no subsystem: 80, 63
- Spontaneous: 64, 6
- Purine metabolism: 58, 36
- Fatty acid metabolism: 52, 13
- Fatty acid biosynthesis: 48, 12
- Pyrimidine metabolism: 36, 22
- Cysteine and methionine metabolism: 34, 25
- Folate biosynthesis: 27, 15
- Drug metabolism - other enzymes: 26, 12
- Lipopolysaccharide biosynthesis: 25, 15
- Amino sugar and nucleotide sugar metabolism: 25, 23
- Alanine, aspartate and glutamate metabolism: 23, 24
- Glycerophospholipid metabolism: 22, 12
- Phenylalanine, tyrosine and tryptophan biosynthesis: 22, 21
- Glycine, serine and threonine metabolism: 22, 19
- Peptidoglycan biosynthesis: 20, 10
- Aminoacyl-tRNA biosynthesis: 20, 22
- Porphyrin and chlorophyll metabolism: 19, 14
- Metabolism of xenobiotics by cytochrome P450: 19, 1
- Valine, leucine and isoleucine biosynthesis: 18, 10
- One carbon pool by folate: 18, 10
- Nicotinate and nicotinamide metabolism: 16, 11
- Glutathione metabolism: 16, 10
- Carbon fixation pathways in prokaryotes: 16, 17
- Biotin metabolism: 16, 13
- Pantothenate and CoA biosynthesis: 16, 13
- Pentose phosphate pathway: 16, 14
- Arginine and proline metabolism: 15, 9
- Arginine biosynthesis: 15, 20
- Lysine biosynthesis: 15, 11
- Glycolysis / Gluconeogenesis: 14, 18
- Methane metabolism: 14, 10
- Fructose and mannose metabolism: 14, 10
- Ubiquinone and other terpenoid-quinone biosynthesis: 14, 10
- Biomass Pathway: 13, 20
- Glyoxylate and dicarboxylate metabolism: 13, 16
- Carbon fixation in photosynthetic organisms: 13, 11
- Pyruvate metabolism: 13, 12
- Terpenoid backbone biosynthesis: 13, 10
- Cyanoamino acid metabolism: 12, 6
- Citrate cycle (TCA cycle): 12, 20
- Betalain biosynthesis: 12, 0
- Histidine metabolism: 11, 9
- Starch and sucrose metabolism: 11, 11
- Vitamin B6 metabolism: 11, 6
- Riboflavin metabolism: 10, 7
- Chlorocyclohexane and chlorobenzene degradation: 10, 1
- Thiamine metabolism: 10, 8
- Phenazine biosynthesis: 9, 4
- Selenocompound metabolism: 9, 6
- Glycerolipid metabolism: 8, 7
- Fatty acid degradation: 8, 2
- Propanoate metabolism: 8, 8
- Sulfur metabolism: 7, 9
- Exopolysaccharide Biosynthesis: 7, 9
- Fatty acid elongation: 7, 1
- Streptomycin biosynthesis: 7, 7
- Ascorbate and aldarate metabolism: 7, 4
- Valine, leucine and isoleucine degradation: 6, 2
- D-Glutamine and D-glutamate metabolism: 6, 12
- Chloroalkane and chloroalkene degradation: 6, 1
- Nitrogen metabolism: 6, 5
- Monobactam biosynthesis: 5, 5
- Pentose and glucuronate interconversions: 5, 6
- alpha-Linolenic acid metabolism: 4, 1
- Tropane, piperidine and pyridine alkaloid biosynthesis: 4, 4
- Galactose metabolism: 4, 3
- Indole alkaloid biosynthesis: 4, 0
- Arachidonic acid metabolism: 4, 2
- Limonene and pinene degradation: 4, 1
- Oxidative Phosphorylation: 4, 30
- Tyrosine metabolism: 4, 1
- Phenylalanine metabolism: 4, 4
- Caprolactam degradation: 4, 4
- Polyketide sugar unit biosynthesis: 4, 4
- Inositol phosphate metabolism: 4, 2
- beta-Alanine metabolism: 4, 3
- C5-Branched dibasic acid metabolism: 3, 5
- Carbapenem biosynthesis: 3, 2
- Drug metabolism - cytochrome P450: 3, 1
- Tryptophan metabolism: 3, 6
- Glucosinolate biosynthesis: 3, 1
- D-Alanine metabolism: 2, 2
- Novobiocin biosynthesis: 2, 2
- Acarbose and validamycin biosynthesis: 2, 2
- Butanoate metabolism: 2, 3
- Lysine degradation: 2, 5
- Aminobenzoate degradation: 2, 1
- Non enzymatic: 2, 1
- Degradation of aromatic compounds: 2, 3
- Biosynthesis of unsaturated fatty acids: 1, 0
- Biosynthesis of vancomycin group antibiotics: 1, 1
- Benzoate degradation: 1, 1
- Lipoic acid metabolism: 1, 1
- Isoquinoline alkaloid biosynthesis: 1, 1
- Neomycin, kanamycin and gentamicin biosynthesis: 1, 1
- Geraniol degradation: 1, 1
- Sphingolipid metabolism: 1, 1
- Aflatoxin biosynthesis: 1, 1
- Xanthomonadin Biosynthesis: 1, 9
- Phenylpropanoid biosynthesis: 1, 2
- Biosynthesis of ansamycins: 1, 1
- Taurine and hypotaurine metabolism: 1, 1

Biomass reaction 0.16e-RNA+0.13e-Lipid+0.49e-Protein+0.04e-DNA+0.070636364e-Cofactor+0.0505e-LPS+0.058863636e-Peptidoglycan+53.5ATP+53.5H2O=>1e-Biomass+53.5ADP+53.5H++53.5Orthophosphate: 0.16 e-RNA + 0.13 e-Lipid + 53.5 ATP + 53.5 H2O + 0.0505 e-LPS + 0.04 e-DNA + 0.0706364 e-Cofactor + 0.0588636 e-Peptidoglycan + 0.49 e-Protein => 53.5 ADP + e-Biomass + 53.5 Orthophosphate